# Montelukast
KEGG compound C07482

## Properties
- Formula: C35H36ClNO3S
- Exact mass: 585.2104
- Mol weight: 586.18

## Comment
- Same as: D08229

## Cross-references
- CAS: 158966-92-8
- PubChem: 9685
- ChEBI: 50730
- PDB-CCD: MTK[PDBj]
- J-GLOBAL: J870.100H
